# 4-fluorocatechol:oxygen 1,2-oxidoreductase
KEGG reaction R08115

Equation
4-Fluorocatechol + Oxygen <=> 3-Fluoro-cis,cis-muconate

Compounds
* Oxygen (C00007, O2)
* 4-Fluorocatechol (C16473, C6H5FO2)
* 3-Fluoro-cis,cis-muconate (C16474, C6H5FO4)

Substrate-product pairs
* 4-Fluorocatechol / 3-Fluoro-cis,cis-muconate (RC00388)

Pathways
* Fluorobenzoate degradation (map00364)
* Metabolic pathways (map01100)
* Microbial metabolism in diverse environments (map01120)

Enzymes
* 1.99.2.3 Transferred to (EC 1.13.11.1)

Orthologs
* catechol 1,2-dioxygenase (catA, K03381)
